# High-throughput cluster 141
Organism: Saccharomyces cerevisiae S288C
Source: YHTP2008, clusters from affinity purification and mass spectrometry

Subunits:
FUN19
KAP123
YPR174C